# tilarginine
Type: synthetic organic

Targets:
Endothelial NOS [NOS3] (inhibitor, inhibition; pKi 6.4; human)
Inducible NOS [NOS2] (inhibitor, inhibition; pKi 6.1; human)
Neuronal NOS [NOS1] (inhibitor, inhibition; pKi 6.1; human)